Protein: Nr1i3 (nuclear receptor subfamily 1, group I, member 3)
Species: Mus musculus
Database: PhosphoSitePlus regulatory sites
Protein type: DNA-binding; Nuclear receptor
UniProt: O35627

Modified sites with a known effect (1):
- S202 phosphorylation: LTMEDQIsLLKGAAV | domain Hormone_recep | function: intracellular localization | PMID 16377764
